Ligand: siponimod
Type: synthetic organic, approved drug

Targets:
S1P1 receptor [S1PR1] (agonist; pEC50 9.4; human; PMID 24900670, 29735753)
S1P1 receptor [S1PR1] (agonist; pEC50 10.1; human; PMID 31805144)
S1P3 receptor [S1PR3] (agonist; pEC50 5.3; human; PMID 24900670)
S1P4 receptor [S1PR4] (agonist; pEC50 6.1; human; PMID 24125884)
S1P5 receptor [S1PR5] (agonist; pEC50 9.0; human; PMID 24125884, 22646698, 9735753)